Pathway figure: MUC1-C in chronic inflammation and carcinogenesis; emergence as a target for cancer treatment
Paper: MUC1-C in chronic inflammation and carcinogenesis; emergence as a target for cancer treatment. Donald W Kufe. Carcinogenesis. 2020 Sep;41(9):1173-1183. PMC7513951, F2
Candidate Homo sapiens genes, from OCR of the figure and alias matching: MTOR, EGFR, SRC, GRB2

Caption: MUC1-C promotes loss of polarity in the integration of inflammatory and proliferative responses. (A) The MUC1-C subunit consists of the 58 aa extracellular domain (ED), 28 aa transmembrane region and 72 CD. The CD includes a CQC motif, which is activated by increases in ROS in responses to infection, damage and other forms of stress. The CQC motif is necessary for MUC1-C homodimerization, nuclear import and function as an oncoprotein. The CD is otherwise an intrinsically disordered protein that has the capacity for modifications by diverse kinases and thereby structural alterations for direct interactions with signaling molecules and transcription factors (TFs). (B) Inflammation is associated with disruption of redox balance and increases in ROS. MUC1-C is activated by ROS-induced homodimerization and, in turn, disrupts the (i) CRB complex by suppressing CRB3, HUGL2 and PATJ and (ii) adherens junction by downregulating E-cadherin. As a result, MUC1-C contributes to loss of polarity and is repositioned from the apical surface to over the entire cell membrane. There, it interacts with effectors, such as RTKs, that are otherwise restricted to the basolateral borders of polarized epithelial cells. Figure modified from Kufe (). (C) MUC1-C contributes to RTK activation and their downstream proliferative signaling pathways. MUC1-C CD is phosphorylated by RTKs, resulting in SH2 domain binding motifs for (i) PI3K and activation of AKT→mTOR signaling, (ii) SRC, which can promote transformation and (iii) GRB2 with induction of the RAS→MEK→ERK pathway, linking inflammation and loss of polarity with proliferative responses.
